[CysO sulfur-carrier protein]-Gly-NH-CH2-C(O)-S-L-Cys (cpd42260) in ModelSEED biochemistry

Formed in:
- phosphoserine + Thiocarboxyadenylated-ThiS-Proteins <=> Phosphate + [CysO sulfur-carrier protein]-Gly-NH-CH2-C(O)-S-L-Cys (rxn52685)
Consumed in:
- H2O + [CysO sulfur-carrier protein]-Gly-NH-CH2-C(O)-S-L-Cys <=> H+ + L-Cysteine + [CysO sulfur-carrier protein]-C-terminal Gly-Gly (rxn52683)